Arabidopsis thaliana: enzymatic reactions outside pathways, no EC number (part 1 of 2)

Source: AraCyc

Reactions (part 1 of 2):
- gentiobiose + H2O <=> 2 D-glucopyranose (RXN-10772)
   enzyme: beta-gentiobiose beta-glucosidase, encoded by BGLU44 (AT3G18080)
- D-myo-inositol (1,3,4,5)-tetrakisphosphate => D-myo-inositol (1,3,4,6)-tetrakisphosphate (RXN-10956)
   enzyme: D-myo-inositol (1,3,4,5)-tetrakisphosphate isomerase, encoded by AT2G43980
- 8-methoxypsoralen <=> 5-hydroxy-8-methoxypsoralen (RXNQT-4379)
   enzyme: CYP82C4, encoded by AT4G31940; evidence: PMID 18291319, 29581584. Note: CYP82C4 was first described as a cytochrmoe P-450 that hydroxylates the furanocoumarin xanthotoxin at the 5 position. The activity was initially detected by screening 91 Arabidopsis seedlings overexpressing individual P450 enzymes against a panel of 50 compounds. To verify the activity, the gene was cloned and expressed in yeast. A related enzyme, encoded by the CYP82C2 gene, also catalyzed the same activity [PMID 18291319]. The product, 5-hydroxyxanthotoxin, is glycosylated in plants at the newly introduced hydroxyl group [PMID 18291319]. The enzyme was later shown to be involved in the production of fraxetin and sideretin, plant siderophores produced from scopoletin. CYP82C4 was a strong candidate for the enzyme catalyzing the hydroxylation of fraxetin because its expression is upregulated by iron deficiency. Mutation of the gene resulted in disappearance of sideretin and accumulation of fraxetin. The gene was expressed in yeast, and incubation of the microsomal fraction with fraxetin and NADPH resulted in production of sideretin (reduced form) [PMID 29581584].
   enzyme: enzyme, encoded by AT4G31950
- a 2-thiouridine34 in tRNA + GTP + a 5,10-methylenetetrahydrofolate + glycine + H2O + an oxidized electron acceptor => a 5-carboxymethylaminomethyl-2-thiouridine34 in tRNA + GDP + phosphate + a 7,8-dihydrofolate + H+ + a reduced electron acceptor (RXN-18710)
   enzyme: enzyme, encoded by AT1G78010
- 4α-hydroxymethyl,4β,14α-dimethyl-9β,19-cyclo-5α-ergost-24(24^1)-en-3β-ol + a ferrocytochrome b5 + dioxygen + H+ => 4α-formyl,4β,14α-dimethyl-9β,19-cyclo-5α-ergost-24(24^1)-en-3β-ol + a ferricytochrome b5 + H2O (EC 1.14.13; RXN-11925)
   enzyme: 4α-hydroxymethyl,4β,14α-dimethyl-9β,19-cyclo-5α-ergost-24(24^1)-en-3β-ol-4α-methyl oxidase, encoded by AT4G12110; evidence: PMID 14653780. Note: Several lines of evidence suggest that this enzyme is involved in the first of two demethylation steps that occur during plant sterol biosynthesis [PMID 14653780]. It should be capable of performing the reaction: a 4,4-dimethyl-9β,19-cyclopropylsterol + 3NADPH + 3H+ + 3O2 -> a 4α-carboxy, 4β-methyl-9β,19-cyclopropylsterol) + 3NADP+ + 3H2O. Enzymes of this class carry out three successive monooxygenation steps on the methyl group causing it to undergo the following series of changes: CH3->CH2OH->CHO->COOH. The final product of these reactions can then be acted on by a 3β-hydroxysteroid-dehydrogenase/C4-decarboxylase and a 3-keto-reductase to produce the final monomethylated product [PMID 14653780]. But, to date, no direct assays of this enzyme's activities have been performed.
- 24-methyldesmosterol + NADPH + H+ => campesterol + NADP+ (EC 1.3; RXN-708)
   enzyme: 24-methylenecholesterol reductase, encoded by DWF1 (AT3G19820)
- 4α-formyl,4β,14α-dimethyl-9β,19-cyclo-5α-ergost-24(24^1)-en-3β-ol + a ferrocytochrome b5 + dioxygen + H+ => 4α-carboxy-4β,14α-dimethyl-9β,19-cyclo-5α-ergost-24(24^1)-en-3β-ol + a ferricytochrome b5 + H2O (EC 1.14.13; RXN-11927)
   enzyme: 4α-formyl,4β,14α-dimethyl-9β,19-cyclo-5α-ergost-24(24^1)-en-3β-ol-4α-methyl oxidase, encoded by AT4G12110; evidence: PMID 14653780. Note: Several lines of evidence suggest that this enzyme is involved in the first of two demethylation steps that occur during plant sterol biosynthesis [PMID 14653780]. It should be capable of performing the reaction: a 4,4-dimethyl-9β,19-cyclopropylsterol + 3NADPH + 3H+ + 3O2 -> a 4α-carboxy, 4β-methyl-9β,19-cyclopropylsterol) + 3NADP+ + 3H2O. Enzymes of this class carry out three successive monooxygenation steps on the methyl group causing it to undergo the following series of changes: CH3->CH2OH->CHO->COOH. The final product of these reactions can then be acted on by a 3β-hydroxysteroid-dehydrogenase/C4-decarboxylase and a 3-keto-reductase to produce the final monomethylated product [PMID 14653780]. But, to date, no direct assays of this enzyme's activities have been performed.
- UDP-α-D-glucose + NADPH + H+ => UDP-β-L-rhamnose + NADP+ + H2O (RXN-5482)
   enzyme: UDP-L-rhamnose synthase, encoded by RHM3 (AT3G14790); evidence: PMID 17190829, 14671019. Note: The Arabidopsis thaliana genome contains three similar genes that were named RHM1, RHM2 and RHM3. All three genes encode trifunctional proteins that catalyze the three reactions that are required to convert UDP-α-D-glucose to UDP-β-L-rhamnose: UDP-D-glucose 4,6-dehydratase; UDP-4-dehydro-6-deoxy-D-glucose 3,5-epimerase; and UDP-4-dehydro-L-rhamnose 4-reductase. Functional domain analysis showed that the N-terminal region of these proteins is responsible for the first activity, while the C-terminal region carries out the two following activities. Mutations in RHM2 resulted in mucilage defects in seeds, due to defficiency of rhamnogalactan. All three genes were expressed in protease-deficient Saccharomyces cerevisiae yeast cells, and assays performed with the cytoplasmic fraction of the recombinant yeast cells have shown that all three enzymes are trifunctional and catalyze all three functions [PMID 17190829]. Arabidopsis plants deficient in RHM2 contain only 35 to 45% of the wild type-content of rhamnose in their seed mucilage [PMID 14671019].
   enzyme: UDP-L-rhamnose synthase, encoded by MUM4 (AT1G53500); evidence: PMID 11554483, 14701918, 15134748, 14671019. Note: Arabidopsis plants deficient in MUM4 only contain 35 to 45% of the wild type-content of rhamnose in their seed mucilage [PMID 14671019]. This enzyme, the gene of which has very high sequence similarity to bacterial rhamnose synthesis genes, is postulated to have UDP-4-keto-6-deoxy-D-glucose 3,5-epimerase-4-reductase activity and can catalyze the conversion of UDP-D-glucose into UDP-L-rhamnose. This observation is corroborated by the heterologous expression of a MUM4 paralog, RHM1, in E.coli which resulted in an enzyme fraction which converts UDP-D-glucose into a product that comigrates with rhamnose [PMID 14671019]. The enzyme has not been purified at the time of this review and further analysis is required to confirm its catalytic activity. MUM4 has two paralogs in Arabidopsis: RHM1 and RHM3.
- ribose-1-arsenate + dihydrolipoate + H+ => D-ribofuranose + arsenite + (R)-lipoate (RXN-7002; spontaneous)
   enzyme: arsenate reductase, encoded by AT5G03455
- (24Z)-4α-hydroxymethyl-stigmasta-7,24(24^1)-dien-3β-ol + a ferrocytochrome b5 + dioxygen + H+ => (24Z)-4α-formyl-stigmasta-7,24(24^1)-dien-3β-ol + a ferricytochrome b5 + H2O (EC 1.14.13; RXN-11936)
   enzyme: 4α-hydroxymethyl-stigmasta-7,24(24^1)-dien-3β-ol-methyl oxidase, encoded by AT1G07420; evidence: PMID 11707264, 14653780. Note: Several lines of evidence suggest that this enzyme is involved in the second of two demethylation steps that occur during plant sterol biosynthesis [PMID 14653780]. It should be capable of performing the reaction: 4α-methyl-δ7-sterol + 3 NADPH + 3H+ + 3 O2 -> a 4α-carboxy, δ-7-sterol + 3 NADP+ + 3 H2O. Enzymes of this class carry out three successive monooxygenation steps on the methyl group causing it to undergo the following series of changes: CH3->CH2OH->CHO->COOH. The final product of these reactions can then be acted on by a 3β-hydroxysteroid-dehydrogenase/C4-decarboxylase and a 3-keto-reductase to produce the final demethylated product [PMID 14653780]. To date, no direct assays of this enzyme's activities have been performed.
- 2 uridine34 in tRNA + dioxygen => 2 5-hydroxyuridine34 in tRNA (RXN0-7349)
   enzyme: enzyme, encoded by AT1G17850
- m7GTP + H2O <=> N7-methylguanosine 5'-phosphate + pyrophosphate + H+ (RXN0-7079)
   enzyme: enzyme, encoded by AT5G42770
- Protein-Aggregates + ATP + H2O => Unfolded-Proteins + ADP + phosphate + H+ (RXN185E-10)
   enzyme: enzyme, encoded by AT4G14670
- S-adenosyl-L-methionine + 2-methyl-6-all-trans-nonaprenyl-1,4-benzoquinol <=> CPDQT-459 + S-adenosyl-L-homocysteine (RXNQT-4372)
   enzyme: 2-methyl-6-solanyl-1,4-benzoquinol methyltransferase, encoded by VTE3 (AT3G63410); located in chloroplast; evidence: PMID 14508009. Note: The vte3 mutant plants have a significant decrease in alpha and gamma-tocopherol content, and an increase of beta and delta-tocopherol content. It provided genetic evidence that the vte3 locus is responsible for the MPBQ methyltransferase activity and is involved in tocopherol biosynthesis. In addition, plastoquinone level is also significantly decreased in the vte3 mutants which indicates that vte3 is also involved in plastoquinone biosynthesis. Vte3 was expressed in E.coli and in-vitro assay demonstrated that it encodes the MPBQ/MSBQ methyltransferase and the enzyme uses both MPBQ and MSBQ as substrates.
- 4α-formyl-5α-cholesta-7,24-dien-3β-ol + dioxygen + 2 ferrocytochrome b5 + H+ => 4α-carboxy-5α-cholesta-7,24-dien-3β-ol + 2 ferricytochrome b5 + H2O (EC 1.14.13; RXN-11958)
   enzyme: 4α-formyl-5α-cholesta-7,24-dien-3β-ol-4α-methyl oxidase, encoded by AT1G07420; evidence: PMID 11707264, 14653780. Note: Several lines of evidence suggest that this enzyme is involved in the second of two demethylation steps that occur during plant sterol biosynthesis [PMID 14653780]. It should be capable of performing the reaction: 4α-methyl-δ7-sterol + 3 NADPH + 3H+ + 3 O2 -> a 4α-carboxy, δ-7-sterol + 3 NADP+ + 3 H2O. Enzymes of this class carry out three successive monooxygenation steps on the methyl group causing it to undergo the following series of changes: CH3->CH2OH->CHO->COOH. The final product of these reactions can then be acted on by a 3β-hydroxysteroid-dehydrogenase/C4-decarboxylase and a 3-keto-reductase to produce the final demethylated product [PMID 14653780]. To date, no direct assays of this enzyme's activities have been performed.
- ADP-α-D-glucose + H2O <=> AMP + α-D-glucopyranose 1-phosphate + 2 H+ (RXN-10770)
   enzyme: ADP-glucose pyrophosphohydrolase, encoded by AT4G11980
- (24Z)-4α-formyl-stigmasta-7,24(24^1)-dien-3β-ol + a ferrocytochrome b5 + dioxygen + H+ => (24Z)-4α-carboxy-stigmasta-7,24(24^1)-dien-3β-ol + a ferricytochrome b5 + H2O (EC 1.14.13; RXN-11937)
   enzyme: 4α-formyl-stigmasta-7,24(24^1)-dien-3β-ol-methyl oxidase, encoded by AT1G07420; evidence: PMID 11707264, 14653780. Note: Several lines of evidence suggest that this enzyme is involved in the second of two demethylation steps that occur during plant sterol biosynthesis [PMID 14653780]. It should be capable of performing the reaction: 4α-methyl-δ7-sterol + 3 NADPH + 3H+ + 3 O2 -> a 4α-carboxy, δ-7-sterol + 3 NADP+ + 3 H2O. Enzymes of this class carry out three successive monooxygenation steps on the methyl group causing it to undergo the following series of changes: CH3->CH2OH->CHO->COOH. The final product of these reactions can then be acted on by a 3β-hydroxysteroid-dehydrogenase/C4-decarboxylase and a 3-keto-reductase to produce the final demethylated product [PMID 14653780]. To date, no direct assays of this enzyme's activities have been performed.
- an N-terminal L-cysteinyl-[YedK-protein] + A-SSDNA-WITH-RING-OPENED-AP-SITE => a single stranded DNA-YedK thiazolidine linkage + H2O (RXN-21016)
   enzyme: enzyme, encoded by AT2G26470
- 4α-formyl-ergosta-7,24(24^1)-dien-3β-ol + dioxygen + a ferrocytochrome b5 + H+ => 4α-carboxy-ergosta-7,24(24^1)-dien-3β-ol + a ferricytochrome b5 + H2O (EC 1.14.13; RXN-11932)
   enzyme: 4α-formyl-ergosta-7,24(24^1)-dien-3β-ol-methyl oxidase, encoded by AT1G07420; evidence: PMID 11707264, 14653780. Note: Several lines of evidence suggest that this enzyme is involved in the second of two demethylation steps that occur during plant sterol biosynthesis [PMID 14653780]. It should be capable of performing the reaction: 4α-methyl-δ7-sterol + 3 NADPH + 3H+ + 3 O2 -> a 4α-carboxy, δ-7-sterol + 3 NADP+ + 3 H2O. Enzymes of this class carry out three successive monooxygenation steps on the methyl group causing it to undergo the following series of changes: CH3->CH2OH->CHO->COOH. The final product of these reactions can then be acted on by a 3β-hydroxysteroid-dehydrogenase/C4-decarboxylase and a 3-keto-reductase to produce the final demethylated product [PMID 14653780]. To date, no direct assays of this enzyme's activities have been performed.
- 9'-cis-neurosporene + a reduced electron acceptor + dioxygen => 7',9'-cis-lycopene + an oxidized electron acceptor + 2 H2O (RXN-11401)
   enzyme: 9'-cis-neurosporene desaturase, encoded by ZDS (AT3G04870.1)
- 4α-formyl,4β,14α-dimethyl-9β,19-cyclo-5α-cholest-24-en-3β-ol + 2 ferrocytochrome b5 + dioxygen + H+ => 4α-carboxy,4β,14α-dimethyl-9β,19-cyclo-5α-cholest-24-en-3β-ol + 2 ferricytochrome b5 + H2O (EC 1.14.13; RXN-11948)
   enzyme: 4α-formyl,4β,14α-dimethyl-9β,19-cyclo-5α-cholest-24-en-3β-ol-4α-methyl oxidase, encoded by AT4G12110; evidence: PMID 14653780. Note: Several lines of evidence suggest that this enzyme is involved in the first of two demethylation steps that occur during plant sterol biosynthesis [PMID 14653780]. It should be capable of performing the reaction: a 4,4-dimethyl-9β,19-cyclopropylsterol + 3NADPH + 3H+ + 3O2 -> a 4α-carboxy, 4β-methyl-9β,19-cyclopropylsterol) + 3NADP+ + 3H2O. Enzymes of this class carry out three successive monooxygenation steps on the methyl group causing it to undergo the following series of changes: CH3->CH2OH->CHO->COOH. The final product of these reactions can then be acted on by a 3β-hydroxysteroid-dehydrogenase/C4-decarboxylase and a 3-keto-reductase to produce the final monomethylated product [PMID 14653780]. But, to date, no direct assays of this enzyme's activities have been performed.
- H+ + UDP-4-dehydro-6-deoxy-α-D-glucose + NADPH => UDP-β-L-rhamnose + NADP+ (RXN-5481)
   enzyme: nucleotide rhamnose synthase, encoded by NRS/ER (AT1G63000); evidence: PMID 15020741. Note: The enzyme encoded by the Arabidopsis NRS/ER gene has been shown to act as a nucleotide-rhamnose synthase able to convert both UDP-glucose and dTDP-glucose into UDP-rhamnose and TDP-rhamnose, respectively [PMID 15020741]. The complete enzymatic characterization of NRS/ER was not possible due to low conversion rates of UDP-glucose to UDP-4-keto-6-deoxy-glucose, allowing for small amounts of substrate for NRS/ER [PMID 15020741].
- H+ + L-glutamate + ATP + NADPH <=> ADP + L-glutamate 5-semialdehyde + NADP+ + phosphate (PROLINE-MULTI)
   enzyme: δ1-pyrroline-5-carboxylate synthetase, encoded by P5CS1 (AT2G39800); evidence: PMID 1384052, 7657626, 9351242, 15032841. Note: The mothbean delta1-pyrroline-5-carboxylate synthetase (P5CS) has both gamma-glutamyl kinase and glutamic-gamma-semialdehyde dehydrogenase activities. The two enzymatic domains correspond to the ProB and ProA proteins of Escherichia coli. The gamma-glutamyl kinase activity of the mothbean P5CS is 50% inhibited by 6 mM proline. The E.coli gamma-glutamyl kinase (ProB) is 30 times more sensitive to proline feedback regulation, which showed a 50% inhibition at 0.2 mM proline [PMID 1384052]. A point mutation that changed the residue 129 of the mothbean P5CS from alanine to phenylalanine significantly reduced the proline feedback inhibition [PMID 7657626]. There are two P5CS genes in the Arabidopsis genome. Both genes are induced by drought, salt and ABA. The two genes are however differentially regulated at tissue level. The AtP5CS1 gene is expressed in non-dividing mature tissues, whereas, the AtP5CS2 gene is mainly expressed in dividing tissues [PMID 9351242]. There are two P5CS genes in Medicago. Measurement of transcripts level of the two genes under normal and salt-stressed conditions indicated that P5CS1 is the housekeeping isoform and that P5CS2 is a stress-specific isoform [PMID 15032841].
- 4α-methyl-5α-cholesta-7,24-dien-3β-ol + dioxygen + 2 ferrocytochrome b5 + 2 H+ => 4α-hydroxymethyl-5α-cholesta-7,24-dien-3β-ol + 2 ferricytochrome b5 + H2O (EC 1.14.13; RXN-11956)
   enzyme: 4α-methyl-5α-cholesta-7,24-dien-3β-ol-4α-methyl oxidase, encoded by AT1G07420; evidence: PMID 11707264, 14653780. Note: Several lines of evidence suggest that this enzyme is involved in the second of two demethylation steps that occur during plant sterol biosynthesis [PMID 14653780]. It should be capable of performing the reaction: 4α-methyl-δ7-sterol + 3 NADPH + 3H+ + 3 O2 -> a 4α-carboxy, δ-7-sterol + 3 NADP+ + 3 H2O. Enzymes of this class carry out three successive monooxygenation steps on the methyl group causing it to undergo the following series of changes: CH3->CH2OH->CHO->COOH. The final product of these reactions can then be acted on by a 3β-hydroxysteroid-dehydrogenase/C4-decarboxylase and a 3-keto-reductase to produce the final demethylated product [PMID 14653780]. To date, no direct assays of this enzyme's activities have been performed.
